Regulon: rex regulon
Species: Bacillus subtilis subsp. subtilis str. 168
Database: Abasy Atlas
Regulator gene: BSU05970, transcription repressor of cydABCD and yjlC-ndh expression

Repressed targets (13):
- ywcJ (BSU38060), transporter: weak evidence
- yjlC (BSU12280), hypothetical protein: weak evidence
- ldh (BSU03050), L-lactate dehydrogenase: weak evidence
- alsS (BSU36010), acetolactate synthase: weak evidence
- yjlD (BSU12290), NADH dehydrogenase: weak evidence
- hemZ (BSU09840), oxygen-independent coproporphyrinogen-III oxidase: weak evidence
- lctP (BSU03060), L-lactate permease: weak evidence
- cydA (BSU38760), cytochrome d ubiquinol oxidase subunit 1: weak evidence
- alsD (BSU36000), alpha-acetolactate decarboxylase: weak evidence
- cydC (BSU38740), ATP-binding/permease protein CydC: weak evidence
- cydD (BSU38730), ATP-binding/permease protein CydD: weak evidence
- cydB (BSU38750), cytochrome d ubiquinol oxidase subunit 2: weak evidence
- BSU_misc_RNA_67, miscRNA: weak evidence
